Organism: Pan troglodytes (Chimpanzee)

Member: Cytochrome P450 2D6, gene CYP2D6, UniProt Q2XNC8, EC 1.14.14.-
  (5Z,8Z,11Z,14Z)-eicosatetraenoate + reduced [NADPH--hemoprotein reductase] + O2 => (8R,9S)-epoxy-(5Z,11Z,14Z)-eicosatrienoate + oxidized [NADPH--hemoprotein reductase] + H2O + H(+) [RHEA:49884]
  (5Z,8Z,11Z,14Z)-eicosatetraenoate + reduced [NADPH--hemoprotein reductase] + O2 => (11R,12S)-epoxy-(5Z,8Z,14Z)-eicosatrienoate + oxidized [NADPH--hemoprotein reductase] + H2O + H(+) [RHEA:49880]
  (5Z,8Z,11Z,14Z)-eicosatetraenoate + reduced [NADPH--hemoprotein reductase] + O2 => (14S,15R)-epoxy-(5Z,8Z,11Z)-eicosatrienoate + oxidized [NADPH--hemoprotein reductase] + H2O + H(+) [RHEA:49856]
  N-(5Z,8Z,11Z,14Z-eicosatetraenoyl)-ethanolamine + reduced [NADPH--hemoprotein reductase] + O2 => N-(8,9-epoxy-5Z,11Z,14Z-eicosatrienoyl)-ethanolamine + oxidized [NADPH--hemoprotein reductase] + H2O + H(+) [RHEA:53140]
  N-(5Z,8Z,11Z,14Z-eicosatetraenoyl)-ethanolamine + reduced [NADPH--hemoprotein reductase] + O2 => N-(11,12-epoxy-5Z,8Z,14Z-eicosatrienoyl)-ethanolamine + oxidized [NADPH--hemoprotein reductase] + H2O + H(+) [RHEA:53144]
  N-(5Z,8Z,11Z,14Z-eicosatetraenoyl)-ethanolamine + reduced [NADPH--hemoprotein reductase] + O2 => N-(14,15-epoxy-5Z,8Z,11Z-eicosatrienoyl)-ethanolamine + oxidized [NADPH--hemoprotein reductase] + H2O + H(+) [RHEA:53148]
  N-(5Z,8Z,11Z,14Z-eicosatetraenoyl)-ethanolamine + reduced [NADPH--hemoprotein reductase] + O2 => N-(20-hydroxy-5Z,8Z,11Z,14Z-eicosatetraenoyl)-ethanolamine + oxidized [NADPH--hemoprotein reductase] + H2O + H(+) [RHEA:53152]
  (5Z,8Z,11Z,14Z,17Z)-eicosapentaenoate + reduced [NADPH--hemoprotein reductase] + O2 => (17S,18R)-epoxy-(5Z,8Z,11Z,14Z)-eicosatetraenoate + oxidized [NADPH--hemoprotein reductase] + H2O + H(+) [RHEA:39783]
  (4Z,7Z,10Z,13Z,16Z,19Z)-docosahexaenoate + reduced [NADPH--hemoprotein reductase] + O2 => (19R,20S)-epoxy-(4Z,7Z,10Z,13Z,16Z)-docosapentaenoate + oxidized [NADPH--hemoprotein reductase] + H2O + H(+) [RHEA:52120]
  (4Z,7Z,10Z,13Z,16Z,19Z)-docosahexaenoate + reduced [NADPH--hemoprotein reductase] + O2 => (19S,20R)-epoxy-(4Z,7Z,10Z,13Z,16Z)-docosapentaenoate + oxidized [NADPH--hemoprotein reductase] + H2O + H(+) [RHEA:52124]
  cholesterol + reduced [NADPH--hemoprotein reductase] + O2 => 25-hydroxycholesterol + oxidized [NADPH--hemoprotein reductase] + H2O + H(+) [RHEA:50256]
  all-trans-retinol + reduced [NADPH--hemoprotein reductase] + O2 => all-trans-retinal + oxidized [NADPH--hemoprotein reductase] + 2 H2O + H(+) [RHEA:42092]
  Cofactors: heme
  Location: Endoplasmic reticulum membrane; Peripheral membrane protein. Microsome membrane; Peripheral membrane protein
  Evidence for the pathway: by similarity

Pathway: fatty acid metabolism (lipid metabolism) in Pan troglodytes (Chimpanzee).
